MNXR183473: reaction in the MetaNetX namespace

Reaction: 5'-deoxyadenosine (MNXM1103313) + L-methionine (MNXM738804) + 2-Thio-N6-dimethylallyladenine in tRNA (MNXM744135) = S-adenosyl-L-methionine (MNXM1363767) + Sulfur donor (MNXM4111) + tRNA containing 6-isopentenyladenosine (MNXM741488)
Not balanced or not checked.
Compounds:
- 5'-deoxyadenosine (MNXM1103313; chebi:17319), C10H13N5O3, charge 0, SMILES C[C@H]1O[C@@H](N2C=NC3=C2N=CN=C3N)[C@H](O)[C@@H]1O
- L-methionine (MNXM738804; chebi:57844), C5H11NO2S, charge 0, SMILES CSCC[C@H]([NH3+])C(=O)[O-]
- 2-Thio-N6-dimethylallyladenine in tRNA (MNXM744135; seedM:cpd31324)
- S-adenosyl-L-methionine (MNXM1363767; chebi:59789), C15H23N6O5S, charge 1, SMILES C[S+](CC[C@H]([NH3+])C(=O)[O-])C[C@H]1O[C@@H](N2C=NC3=C2N=CN=C3N)[C@H](O)[C@@H]1O
- Sulfur donor (MNXM4111; chebi:80867)
- tRNA containing 6-isopentenyladenosine (MNXM741488; seedM:cpd12546)

The same reaction in each source database:
- ModelSEED rxn40392: S-Adenosyl-L-methionine + tRNA containing 6-isopentenyladenosine + S-donor = L-Methionine + 5'-Deoxyadenosine + 2-Thio-N6-dimethylallyladenine in tRNA
